Target: UBC
Organism: Homo sapiens
Identifier: P0CG48
Protein name: Polyubiquitin-C

Regulation collected from pathway and interaction resources:
USP5 (Ubiquitin carboxyl-terminal hydrolase 5) activates UBC [BioGRID, DIP, HINT, InnateDB, Lit-BM-17, SIGNOR; PMID 17692280, 18482987, 24681967, 25970461, 27848959, 31663737, 34648286, 8841133, 16007098, 16564012, 18601651, 19285159, 19373254, 20622874, 22216260, 22428841, 22878415, 23314748, 23563141, 24424410, 26876099, 27066941, 27613037, 28190767, 29576527, 31699778, 31951392, 34642328, 36114200, 17550899, 17980597, 26235645]
UCHL1 (Ubiquitin carboxyl-terminal hydrolase isozyme L1) activates UBC [BioGRID, DIP, HINT, HPRD, KEGG-MEDICUS, Lit-BM-17, SIGNOR, SPIKE; PMID 33583181, 20439756, 20622874, 22284438, 23801757, 2532544, 27066941, 27501351, 28338014, 28935764, 29576527, 32865982, 33141564, 33238157, 33719392, 34129829, 34326324, 34642328, 36114200, 9521656, 16169070]
OTULIN (Ubiquitin thioesterase otulin) activates UBC [BioGRID, HINT, Lit-BM-17, SIGNOR; PMID 37723562, 23708998, 23746843, 23827681, 24726327, 25527291, 28319114, 28919039, 29576527, 31056421, 34315543, 35170849, 36720498, 26235645]
PINK1 (Serine/threonine-protein kinase PINK1, mitochondrial) activates UBC [HINT, SIGNOR, Sparser, iPTMnet; PMID 24751536, 24784582, 25474007, 25847540, 26162776, 27605430, 28438176, 36398858, 25857750]
MAP3K1 (Mitogen-activated protein kinase kinase kinase 1) acts on UBC [HINT, PhosphoPoint, SPIKE; PMID 14743216, 16845370]
MAP3K3 (Mitogen-activated protein kinase kinase kinase 3) acts on UBC [PhosphoPoint, SPIKE; PMID 14743216, 17145710]
RIPK3 (Receptor-interacting serine/threonine-protein kinase 3) acts on UBC [PhosphoPoint, SPIKE; PMID 14743216]
Signalling regulators without a cited paper, each activates UBC: EIF1, EIF1AX, EIF2S2, EIF5, EIF5B, EIF6, PPARD, RPS6KB1, RXRA, RXRB, RXRG [Wang]
AR (Androgen receptor) induces transcription of UBC [DoRothEA-A, DoRothEA-reviews, ExTRI, HTRIdb, DoRothEA confidence A; PMID 17409431, 17721441, 20610535]
SP1 (Transcription factor Sp1) induces transcription of UBC [DoRothEA-A, ENCODE-proximal, ExTRI, HTRI, HTRIdb, ReMap, TRRUST, DoRothEA confidence A; PMID 11872750, 17409431, 19733223]
FOXP3 (Forkhead box protein P3) regulates transcription of UBC [HTRIdb; PMID 20554955]
SP3 (Transcription factor Sp3) induces transcription of UBC [DoRothEA-A, ExTRI, HTRI, HTRIdb, TRRUST, DoRothEA confidence A; PMID 19733223]
YY1 (Transcriptional repressor protein YY1) induces transcription of UBC [ExTRI, HOCOMOCO, JASPAR, NTNU.Curated, Pavlidis2021, ReMap, DoRothEA confidence C; PMID 23776572]
Transcription factors without a cited paper, each regulates transcription of UBC: RXRA [KEGG, ReMap, DoRothEA confidence B]
Phosphorylation at Ser65 by PINK1 [PhosphoSite, SIGNOR, Sparser; PMID 24784582, 25857750]
Phosphorylation at Thr66 by PINK1 [PhosphoSite]
Binding partners, no direction known: ADRM1 [BioGRID, DIP, HINT, IntAct, Lit-BM-17, SPIKE; PMID 18497817, 18497827, 23153250, 20059542, 24361330, 25702870, 27396824, 28190767, 30664872, 31064842, 31699778, 32857986, 38509117]; AMFR [DIP, HINT, Lit-BM-17; PMID 16407162, 23123110, 12847084, 15331598, 16868077, 18216283, 20126661, 23246001, 25409783, 31699778, 11724934, 21343306]; ANAPC11 [HINT, Lit-BM-17; PMID 19475398, 25306923, 27259151]; ARIH1 [DIP, HINT; PMID 21532592, 27312108, 28552575, 33536622]; ARRB2 [BioGRID, HINT, Lit-BM-17; PMID 21378163, 15782195, 17620599]; ATXN3 [BioGRID, HINT, IntAct, Lit-BM-17, SPIKE; PMID 16020535, 16040601, 16118278, 23659897, 25144244, 25988170, 29661116, 12857950, 12938929, 12944474, 14559776, 14602712, 18599482, 19153604, 20622874, 20865150, 20943656, 21118805, 23314748, 23625928, 25231079, 25448680, 25527291, 28190767, 28918024, 29576527]; ATXN3L [HINT, Lit-BM-17; PMID 21118805]; BCR [HINT, Lit-BM-17; PMID 20675402, 23950177]; BIRC2 [DIP, HINT; PMID 25383668, 18022362, 18931663, 19373254, 21048196, 21113135, 25494483, 27182664]; BMI1 [HINT, SPIKE; PMID 19233177, 20601937]; BRAP [HINT, Lit-BM-17; PMID 25820252, 28190767, 28768733, 17550899]; BRCA1 [DIP, HINT; PMID 17873885, 17185394, 17218787, 17349954, 17525341, 20351172, 21965653, 27977889]; CALCOCO2 [HINT, InnateDB, Lit-BM-17; PMID 19285159, 25969509, 26451915, 26506893, 32476569, 36114200]; CBL [BioGRID, HINT, Lit-BM-17; PMID 23851457, 26548852, 14661060, 15117950, 15273720, 17679095, 18508924, 18596201, 27609087, 28319114]; CBLB [DIP, HINT, InnateDB; PMID 16007098, 22158902, 14661060, 18596201, 19285159, 19880507, 23851457, 30659753, 31699778]; CCDC50 [HINT, InnateDB, Lit-BM-17; PMID 18029035, 19285159, 20654576, 28190767, 32612200]; CDC34 [BioGRID, DIP, HINT, Lit-BM-17; PMID 28537071, 18723677, 24316736, 20347421, 20353940, 22496338, 22959436, 23801757, 24912152, 30097011, 34642328, 17550899]; CDC42 [HINT, SPIKE; PMID 31478661, 20936779]; CDKN2A [BioGRID, DIP; PMID 28190767, 20208519, 23851489]; CDKN2A [BioGRID, DIP; PMID 28190767, 20208519, 23851489]; CUL1 [DIP, HINT; PMID 18264111, 16874460, 27001857, 32051583]; CYLD [BioGRID, HINT; PMID 17851586, 32185393, 33390248, 19373254, 20622874, 29576527, 34610306]; DAXX [HINT, Lit-BM-17, SPIKE; PMID 16810318, 20936779]; DAZAP2 [HPRD, SPIKE; PMID 16189514, 16713569]; DENR [HINT, HPRD, IntAct, SPIKE; PMID 16874301, 16936636]; DHX30 [DOMINO, SPIKE; PMID 17255935]; DLGAP4 [HPRD, SPIKE; PMID 16169070]; DNAJB2 [HINT, InnateDB, Lit-BM-17; PMID 15936278, 19285159]; EIF3F [HINT, SPIKE; PMID 18354498, 19073596]; EPN1 [HINT, InnateDB; PMID 16497222, 19285159, 23314748, 28190767, 31699778]
Binding partners, no direction known: EPN2 [HINT, InnateDB; PMID 19285159, 28190767, 31699778]; FAAP20 [DIP, HINT, Lit-BM-17; PMID 22266823, 22343915, 22705371, 25414354, 25799058, 26318859]; FANCD2 [BioGRID, HINT; PMID 29463306, 22855611, 32269332, 36170365]; FIS1 [HPRD, SPIKE; PMID 16874301]; GGA1 [BioGRID, HINT, InnateDB, Lit-BM-17; PMID 17494868, 14660606, 15143060, 19285159]; GGA3 [BioGRID, HINT, Lit-BM-17; PMID 15494413, 20484053, 14660606, 15701688, 15966896, 16135791, 16497223, 17116753, 28190767]; GRB2 [HINT, SPIKE; PMID 12577067, 19850743]; HDAC6 [BioGRID, HINT, HPRD, Lit-BM-17, SPIKE; PMID 24023063, 12354939, 15171253, 20129057, 21690293, 24035499, 25342804, 28190767, 34642328, 35476995, 36114200, 17512543, 25429107]; HGS [DOMINO, HINT, HPRD, IntAct, Lit-BM-17, SPIKE; PMID 12207904, 11916981, 11988743, 12230472, 12750381, 16429130, 16735510, 18626516, 20504764, 23314748, 26456826, 28190767, 28581508, 31699778, 16771824]; HSPA8 [HPRD, SPIKE; PMID 16169070]; IDE [HINT, Lit-BM-17; PMID 21185309]; IKBKE [HINT, SPIKE; PMID 18636086, 19380491]; IKBKG [BioGRID, DIP, HINT, InnateDB, IntAct, Lit-BM-17, SPIKE; PMID 21153314, 21622647, 25736757, 25736758, 27669734, 28939760, 32726587, 17101977, 19675569, 21455180, 21455181, 14743216, 16603398, 16874300, 17363905, 17702576, 18212736, 19033441, 19185524, 19285159, 19303852, 19373254, 19422324, 19763089, 21113135, 21212807, 21862579, 22099304, 22605335, 23746843, 23986494, 25296760, 25409927, 26740240, 28190767, 28319114, 29111346, 32019898, 32410369, 35851409, 36720498, 21803029, 21811235, 23807287]; IRAK1 [HINT, SPIKE; PMID 16884718, 19675569]; JOSD1 [HINT, Lit-BM-17; PMID 19382171, 21118805, 23625928, 29576527]; JUN [BioGRID, HINT, Lit-BM-17, SPIKE; PMID 15469925, 19343052, 20936779]; KLF1 [DIP, HINT, Lit-BM-17, SPIKE; PMID 24139988, 16579989]; KLF5 [DOMINO, HINT, SPIKE; PMID 17320083, 20484041]; LCK [HINT, Lit-BM-17; PMID 18539162, 19850743]; MALT1 [HINT, SPIKE; PMID 17948050, 31980531]; MAP3K7 [HINT, IntAct, SPIKE; PMID 16845370, 19820695, 28190767, 32410369]; MARCHF5 [DOMINO, SPIKE; PMID 16874301]; MARK3 [DIP, Lit-BM-17; PMID 17726107]; MDM2 [DIP, DOMINO, HINT, IntAct, SPIKE; PMID 19805293, 22056774, 17290220, 12145204, 16023600, 17170710, 18566590, 19098711, 19166840, 19619542, 24143256, 30017913, 9450543]; MDM4 [HINT, SPIKE; PMID 16511560, 17110929, 24755078]; MED15 [HPRD, SPIKE; PMID 16904669]; MYC [HINT, IntAct, SPIKE; PMID 16376880, 16996503, 19131971]; MYO6 [HINT, Lit-BM-17; PMID 26971995, 28190767, 29398621, 31371777, 16196087, 17550899]; N4BP1 [HINT, InnateDB; PMID 19285159, 28190767, 30659753, 31319543, 38697117]; NBR1 [DOMINO, HINT, IntAct, Lit-BM-17, SPIKE; PMID 19427866, 19250911, 23649778, 24692539, 24879152, 28190767, 31699778]
Binding partners, no direction known: NEDD4 [DIP, HINT, Lit-BM-17; PMID 25438670, 17013377, 17719543, 19343052, 21399620, 23644597, 26371805, 26949039, 29964046]; NEDD4L [HINT, Lit-BM-17; PMID 20064473, 22496338, 23644597, 25752577, 28461335, 29964046, 19343052]; NEDD8 [HINT, Lit-BM-17, SPIKE; PMID 19782077, 23105008, 18274552, 21145461]; NFKB2 [HINT, SPIKE; PMID 14743216, 18617892]; NFKBIA [DIP, HINT, IntAct, SPIKE; PMID 17206147, 18723677, 24509793, 10066434, 10570937, 11950839, 17318178, 18539148, 19933270, 20347421]; NOD1 [HINT, Lit-BM-17; PMID 23300079, 25127239]; NPLOC4 [BioGRID, HINT, Lit-BM-17, SPIKE; PMID 12644454, 28525741, 17070805, 25752573, 28190767, 34642328, 35271311, 17550899]; NPM1 [BioGRID, HINT, SPIKE; PMID 20713529, 18259216]; NSFL1C [HINT, InnateDB; PMID 16007098, 19285159, 28190767, 31699778]; OPTN [HINT, InnateDB, KEGG, Lit-BM-17; PMID 17702576, 18212736, 19285159, 21408173, 21617041, 21862579, 23178947, 25969509, 26365381, 26451915, 27035970, 27552911, 28190767, 28319114, 29133525, 29394115, 31155706, 23414517]; OTUB1 [BioGRID, DIP, HINT, Lit-BM-17, SPIKE; PMID 19211026, 23955022, 34049206, 35210618, 22367539, 23201676, 11689694, 18954305, 19850743, 20622874, 22325355, 23287719, 23562397, 23827681, 24071738, 24361330, 25527291, 25590432, 25723849, 25752577, 25872870, 26752685, 26876099, 27066941, 27256865, 28190767, 29576527, 30718280, 32049508, 34642328, 36114200, 36822329, 17550899]; OTUB2 [HINT, Lit-BM-17; PMID 18954305, 23827681, 25590432, 29576527]; OTUD5 [BioGRID, DIP, HINT; PMID 22245969, 12938929, 17991829, 23827681, 28190767, 29576527, 30659753, 34642328, 36114200]; OTUD7B [BioGRID, HINT, HPRD, Lit-BM-17; PMID 22179831, 20622874, 23827681, 25723849, 25752577, 26876099, 27732584, 29576527, 31699778, 31937588, 34642328, 12682062]; PCNA [HINT, SPIKE; PMID 16763556, 20064529, 20305653, 22203964, 22592530, 34642328]; PLAA [HINT, Lit-BM-17; PMID 19423704, 27753622]; POLH [DOMINO, HINT, IntAct, Lit-BM-17, SPIKE; PMID 17304240, 16357261, 16763556, 20129057, 21791603, 31699778, 25766642]; POLI [BioGRID, HINT, Lit-BM-17, SPIKE; PMID 20159559, 16763556, 23248005, 31699778]; PSMD2 [DIP, HINT; PMID 26912900, 12938929, 28190767, 30664872]; PSMD4 [BioGRID, DIP, HINT, HPRD, InnateDB, IntAct, Lit-BM-17, SPIKE; PMID 12095625, 16222312, 17368669, 8570649, 9488668, 16007098, 12938929, 14585839, 15826667, 16497222, 16799550, 16862145, 19240029, 19285159, 19683493, 19796170, 19798103, 20059542, 20542005, 23314748, 23649778, 24361330, 25666615, 28082312, 28190767, 29966650, 30664872, 31699778, 32157086, 32783951]; PTEN [DIP, HINT, Lit-BM-17; PMID 18716620, 26280536, 18498243, 24798731]; RABGEF1 [BioGRID, HINT; PMID 16407276, 21356307, 16499958, 17341663, 22428841, 28082312, 28190767, 29360040]; RAC1 [HINT, SPIKE; PMID 20460433, 20936779]; RAD18 [HINT, InnateDB, Lit-BM-17; PMID 17550899, 19285159, 19850743, 20935496, 22343915, 22742833, 25162118, 25756347]; RAD23A [BioGRID, DIP, HINT, InnateDB, Lit-BM-17; PMID 12643283, 15949443, 16405905, 18234089, 19620964, 22542781, 24318982, 16007098, 23562397, 23823328, 12938929, 14621999, 15004330, 16799550, 17408689, 19285159, 19850743, 22428841, 23314748, 24361330, 25752573, 28190767, 30659753, 30668904, 31699778, 34329467, 34356632, 36114200, 16712842, 19013454]; RAD23B [HINT, IntAct, Lit-BM-17, SPIKE; PMID 12832454, 20059542, 23314748, 23649778, 25752573, 28190767, 31699778, 35358511, 32296183, 16712842]; RAP1B [DOMINO, SPIKE; PMID 17318188]; RBCK1 [DIP, HINT, Lit-BM-17; PMID 21455181, 22158122, 17006537, 19796170, 20005846, 22139374, 23986494, 28190767, 29694895, 34755089, 35274759, 36631489, 37831767, 18303026]; RCHY1 [DIP, HINT, SPIKE; PMID 19043414, 17568776, 19483087, 20452352]; RELA [HINT, IntAct, SPIKE; PMID 17183367, 17468759, 19262565, 19322197, 19339690, 14743216]
Binding partners, no direction known: RHOA [HINT, SPIKE; PMID 12938929, 15710384, 19782033, 20553488]; RIGI [BioGRID, DIP, DOMINO, HINT, SPIKE; PMID 20403326, 17460044, 24590070, 18636086, 19675569, 23264040, 36654136]; RIOK3 [BioGRID, HINT, InnateDB; PMID 31494268, 19285159, 28190767]; RNF11 [HINT, HPRD, Lit-BM-17, SPIKE; PMID 14755250, 20676133, 15231748, 16189514]; RNF114 [BioGRID, HINT, InnateDB; PMID 18364390, 19285159, 21571784, 30659753]; RNF115 [HINT, Lit-BM-17; PMID 17462600, 18819927]; RNF168 [DIP, HINT; PMID 22266820, 26503038, 21041483, 22742833, 28240985, 28406400, 29330428, 31699778]; RNF169 [BioGRID, HINT; PMID 22733822, 22742833, 28406400, 31699778]; RNF31 [DIP, HINT, Lit-BM-17; PMID 21455181, 22158122, 17006537, 20005846, 21455180, 22791023, 23727886, 23986494, 24469399, 25494483, 26789245, 28190767, 28319114, 28978479, 29694895, 30017913, 30901564, 34599178, 35851409, 36631489, 36720498, 24726327]; RNF5 [DIP, HINT; PMID 17206147, 20152160, 11329381, 12861019]; RPS27A [DIP, HINT, KEGG, Wang; PMID 19465916, 20133640, 21455180, 21455181, 22367539, 19850743, 35271311]; RYBP [HINT, IntAct, Lit-BM-17, SPIKE; PMID 17070805, 29320735]; SEM1 [BioGRID, HINT; PMID 34272906, 24811749]; SEM1 [BioGRID, HINT; PMID 34272906, 24811749]; SFPQ [HINT, HPRD, Lit-BM-17, SPIKE; PMID 12938929, 19850743, 23314748, 16169070]; SH3KBP1 [BioGRID, DOMINO, HINT, IntAct, Lit-BM-17; PMID 19111555, 17244534, 18680311, 24039852]; SHARPIN [DIP, HINT; PMID 21455181, 22158122, 28190767, 29694895]; SMURF2 [DIP, HINT; PMID 25438670, 17719543, 19343052, 23644597, 25723849, 28881580, 29964046, 31628949]; SNCA [BioGRID, HINT, Lit-BM-17; PMID 11603807, 18070888, 19224863, 21358815, 19651786]; SQSTM1 [BioGRID, DIP, DOMINO, HINT, InnateDB, IntAct, Lit-BM-17, SPIKE; PMID 12857745, 15176995, 25494214, 29147513, 37818680, 16007098, 17389358, 25686248, 19427866, 15340068, 16691492, 18083707, 19250911, 19285159, 19850743, 19931284, 21903097, 23314748, 23649778, 24642144, 25042851, 25311206, 25723488, 25969509, 26413874, 27158844, 28190767, 28322253, 29966650, 30659753, 31699778, 31857589, 33665565, 34329467, 35366418, 8702753, 21900206, 17550899, 19049332, 22017874, 22674379, 23989536, 26043024]; STAM [BioGRID, DOMINO, HINT, IntAct, Lit-BM-17, SPIKE; PMID 19111546, 21187078, 23035694, 12750381, 17078930, 20150893, 20504764, 23314748, 26456826, 26601948, 28190767, 31699778, 16771824]; STAM2 [BioGRID, HINT, Lit-BM-17, SPIKE; PMID 21121635, 12750381, 18626516, 20504764, 22841719, 26601948, 27725184, 28190767, 31699778]; STAMBP [BioGRID, DIP, HINT, Lit-BM-17; PMID 24961813, 26368668, 23201676, 16431367, 19373254, 20622874, 23562397, 24151880, 25527291, 25752577, 26601948, 26876099, 28319114, 33576509]; STAMBPL1 [BioGRID, HINT; PMID 18758443, 32636467]; TAB1 [HINT, SPIKE; PMID 16845370, 28190767]; TAB2 [BioGRID, DIP, HINT, Lit-BM-17, SPIKE; PMID 22819327, 22158122, 14743216, 15327770, 19373254, 19927120, 19935683, 23986494, 25296760, 25527291, 25752573, 28190767, 30348973, 32410369, 34242591, 21811235, 23807287]; TAB3 [DIP, HINT, Lit-BM-17; PMID 22158122, 15327770, 19820708, 19927120, 25642820, 28190767, 30348973]; TAX1BP1 [HINT, InnateDB, IntAct, Lit-BM-17, SPIKE; PMID 18239685, 19285159, 26451915, 28190767, 29398621, 29940186, 32296183]; TNFAIP3 [BioGRID, DIP, HINT, InnateDB, Lit-BM-17; PMID 14748687, 17961127, 26649818, 15334086, 18029035, 19285159, 19373254, 20622874, 21095585, 22099304, 23032186, 23032187, 23827681, 27732584, 34839354]; TNIP1 [HINT, InnateDB, Lit-BM-17; PMID 18212736, 19285159, 23032186, 28190767, 28319114, 33182596, 34161781]
Binding partners, no direction known: TNIP2 [HINT, InnateDB; PMID 19285159, 19373254, 27916521]; TOLLIP [BioGRID, HINT, InnateDB; PMID 12628920, 19285159, 23314748, 23880770, 25042851, 28190767]; TOM1 [BioGRID, DIP, HINT, Lit-BM-17, SPIKE; PMID 31350523, 26320582, 15047686, 16199040, 23314748, 28190767, 17550899]; TP53 [DIP, DOMINO, HINT, IntAct, SPIKE; PMID 12640129, 17470788, 17592138, 18172499, 18359851, 18413597, 18695251, 19196987, 19556538, 19805293, 20173098, 21857681, 22056774, 24667498, 17290220, 15989956, 16579792, 17098746, 17139261, 17159902, 17170702, 17268548, 17568776, 17879958, 18309296, 18388957, 18566590, 19098711, 19332559, 19364824, 19483087, 19536131, 19619542, 19798103, 19816404, 19857530, 20124408, 20694676, 20847049, 21521785, 21965653]; TRAF2 [DIP, HINT, SPIKE; PMID 20577214, 14743216, 15327770, 22029577, 22179575, 22184250]; TRAF6 [DIP, HINT, IntAct, SPIKE; PMID 19091944, 19675569, 26068852, 14743216, 15125833, 15327770, 17703191, 18239685, 19465916, 19820695, 22029577, 25494483, 29176576, 29537486, 30355448]; TRIM21 [BioGRID, HINT; PMID 23455675, 18022694, 21045130, 31582740, 36807144]; TSG101 [BioGRID, HINT, Lit-BM-17, SPIKE; PMID 12006492, 15053872, 11916981, 17229889, 20654576, 26456826, 28190767, 35120596, 19542561]; UBA1 [DIP, HINT, KEGG, Lit-BM-17; PMID 17597759, 21209336, 12938929, 19850743, 24816100, 27182664, 28190767, 30279270, 8550581, 9644242, 17550899, 17980597]; UBA2 [BioGRID, HINT; PMID 28267209, 10217437]; UBA52 [DIP, Wang; PMID 19465916, 20133640, 21455180, 21455181, 22367539]; UBA6 [DIP, HINT; PMID 17597759, 22427669, 27182664]; UBAC1 [HINT, IntAct; PMID 28190767, 32296183]; UBAC2 [BioGRID, HINT; PMID 23760507, 22119785, 28190767, 31699778]; UBAP1 [HINT, InnateDB; PMID 19285159, 21757351, 26456826, 28190767]; UBASH3A [HINT, SPIKE; PMID 15159412, 16429130, 17599067, 28607106]; UBASH3B [HINT, SPIKE; PMID 15159412, 16429130, 17599067, 28190767]; UBB [DIP, HINT, Wang; PMID 19465916, 20133640, 21455180, 21455181, 22367539, 33238157, 37185902]; UBC [BioGRID, DIP, HINT, Lit-BM-17; PMID 29111344, 29426858, 8107144, 19465916, 20133640, 21455180, 21455181, 22367539, 11173499, 11733996, 12507430, 12938929, 15937902, 16647719, 17240395, 17550252, 18042044, 18724939, 19030552, 19264966, 19303852, 19373254, 19475398, 19664638, 19683493, 19731378, 19766637, 19825828, 20622874, 20728431, 21095585, 21757738, 21900242, 22139374, 22325355, 22352468, 22542781, 23032187, 23123110, 23287719, 23708998, 23823328, 23827681, 23955022, 24123543, 24316736, 24590070, 24912152, 25752577, 26436197, 26949039, 27050132, 27552911, 28943312, 29133469, 29266436, 29394115, 31110362, 31634471, 31732457, 32393759, 32567101, 34161781, 34239127, 34529927, 34998453, 36538933, 37938554, 38697117, 17550899]; UBE2B [DIP, HINT, Lit-BM-17, SPIKE; PMID 21422291, 10388568, 12524449, 21965653, 17550899, 25582440]; UBE2C [DIP, HINT; PMID 18264111, 19475398, 20007692, 21965653, 34642328]; UBE2D1 [DIP, HINT; PMID 21857666, 22842904, 21095585, 21396940, 29667579, 30884854, 34581668, 36481767]; UBE2D2 [DIP, HINT, Lit-BM-17; PMID 18264111, 20152160, 22902369, 12524449, 20064473, 22325355, 22496338, 23851457, 23955022, 25801170, 27182664, 28190767, 30287686, 30884854, 32051583, 32350255, 32416094, 34642328, 35246518, 36831384]; UBE2D3 [BioGRID, DIP, HINT, Lit-BM-17; PMID 24446487, 20133640, 16543155, 17170710, 22551455, 24403071, 28190767, 30631154, 30884854, 30901564, 32747811, 34642328, 21900206]; UBE2G2 [BioGRID, HINT, Lit-BM-17; PMID 16214370, 21098018]; UBE2K [BioGRID, DIP, HINT, Lit-BM-17; PMID 20826778, 25799589, 16007098, 18264111, 16868077, 21281599, 22496338, 23105008, 24361330, 24882218, 24912152, 30336976, 32101714, 33576509, 34397214, 34642328, 35027744, 35271311, 8125920, 9857030, 11916981]; UBE2L3 [DIP, HINT, KEGG; PMID 18264111, 21532592, 12938929, 19850743, 33536622, 34642328, 36631489, 9628897]; UBE2L6 [DIP, HINT; PMID 18264111, 19928833]; UBE2N [BioGRID, HINT, Lit-BM-17; PMID 30420781, 32488130, 11504715, 12569095, 12847084, 12938929, 14517261, 17964296, 20613989, 22325355, 22367539, 23105008, 24361330, 26148049, 27182664, 29667579, 29950522, 30342007, 30884854, 31582740, 31634471, 31638574, 32398758, 33619271, 34642328, 36831384, 9644242, 17550899]; UBE2R2 [HINT, Lit-BM-17; PMID 27044868, 34642328, 34942047, 38326650, 38382526, 21900206]
Binding partners, no direction known: UBE2S [HINT, Lit-BM-17; PMID 12524449, 12938929, 20622874, 21376237, 25306918, 28943312, 30017913, 30631154, 31230944, 33082289, 34642328, 34942047]; UBE2V2 [BioGRID, HINT, Lit-BM-17; PMID 16518696, 11504715, 12569095, 12834344, 17218787, 27182664, 29667579]; UBE3A [BioGRID, DIP, HINT; PMID 23439649, 21532592, 28190767, 28924046, 9575161]; UBL7 [BioGRID, HINT, InnateDB; PMID 16731964, 19285159, 28190767, 30659753, 31699778]; UBQLN1 [DIP, HINT, Lit-BM-17, SPIKE; PMID 16007098, 23823328, 15004330, 15147878, 16799550, 18241885, 19798103, 20059542, 22428841, 23649778, 24361330, 25752573, 30659753, 31175912, 31699778]; UBQLN2 [BioGRID, HINT; PMID 28286874, 29526694, 37824531, 30982635, 31699778, 34356632, 36114200]; UBR5 [HINT, Lit-BM-17; PMID 12938929, 17897937, 28190767]; UBXN1 [BioGRID, HINT, InnateDB; PMID 32039147, 15362974, 19285159, 20351172, 21135095, 28190767, 31699778]; UBXN7 [DIP, HINT; PMID 22466964, 24076655, 31699778]; UCHL3 [BioGRID, HINT, Lit-BM-17; PMID 30589182, 36142702, 10518943, 14673145, 15531586, 18601651, 19154770, 20622874, 22284438, 23801757, 25590432, 27066941, 28190767, 28338014, 28935764, 29576527, 32865982, 33141564, 33238157, 34642328, 35349166, 36114200, 9521656, 9790970]; UFD1 [BioGRID, HINT, Lit-BM-17; PMID 16004872, 23314748, 28190767, 34642328, 17550899]; UIMC1 [BioGRID, DIP, HINT, Lit-BM-17; PMID 19944020, 20698691, 24627472, 23562397, 23823328, 17311814, 17525341, 19261749, 19305427, 19536136, 22350954, 22605335, 22689573, 23314748, 25756347, 28082312, 28190767, 30668904, 31699778, 35938958, 19015238, 23211528]; USP15 [BioGRID, HINT; PMID 16005295, 19373254, 20622874, 24850914, 25527291, 27256865, 28088760, 28190767, 29576527, 34642328, 36114200]; USP16 [BioGRID, HINT; PMID 32110315, 15171253, 22195557, 28190767, 29576527, 34642328]; USP19 [BioGRID, HINT; PMID 35613680, 24356957, 28190767, 29576527]; USP2 [BioGRID, HINT, Lit-BM-17; PMID 16905103, 20516210, 25764917, 26588485, 29449607, 33067239, 19373254, 20622874, 20940148, 23211065, 23287719, 24361330, 25527291, 26876099, 27436899, 27501351, 27613037, 28319114, 28536428, 29576527, 33141564]; USP20 [BioGRID, HINT; PMID 31278784, 29576527]; USP21 [DIP, HINT; PMID 23201676, 20622874, 21399617, 22195557, 22298430, 23287719, 25527291, 27436899, 27501351, 28536428, 28943312]; USP28 [BioGRID, HINT, Lit-BM-17; PMID 25359778, 32963944, 19850743, 26268556, 29131570, 29576527, 30926242, 30926243, 34129829, 22626734]; USP3 [BioGRID, HINT; PMID 10480896, 28190767, 29576527, 34642328, 36114200]; USP30 [BioGRID, DIP, HINT; PMID 28945247, 32484330, 24896179, 25621951, 25527291, 29576527, 34129829]; USP4 [BioGRID, HINT; PMID 25404403, 30150323, 20595234, 22195557, 29576527, 34642328]; USP7 [BioGRID, HINT; PMID 29056420, 29249604, 12507430, 14506283, 17651432, 20622874, 22195557, 27256865, 27501351, 29045385, 29576527, 30651545, 34129829, 34642328, 36114200]; USP8 [HINT, Lit-BM-17; PMID 17711858, 22195557, 23287719, 25485838, 25527291, 27501351, 29576527, 34129829]; USP9X [BioGRID, HINT; PMID 30914461, 29576527, 34642328, 36114200]; VCP [BioGRID, HINT, SPIKE; PMID 11483959, 12938929, 12944474, 27407164, 27753622, 28190767, 34642328, 35271311, 36114200]; VPS28 [HINT, SPIKE; PMID 11916981, 28190767]; VPS36 [DIP, HINT, Lit-BM-17; PMID 17057716, 16973552]; WRNIP1 [HINT, SPIKE; PMID 17550899, 23314748, 25872870, 28190767, 18613717]; XIAP [BioGRID, HINT, IntAct, Lit-BM-17, SPIKE; PMID 22194841, 17318174, 18931663, 23259674]
Binding partners, no direction known: YOD1 [HINT, Lit-BM-17; PMID 19818707, 23827681, 27066941, 27753622]; YWHAB [DOMINO, HPRD, SPIKE; PMID 15324660]; YWHAG [DOMINO, HPRD, SPIKE; PMID 15324660]; YWHAZ [DOMINO, HPRD, SPIKE; PMID 15324660]; ZFAND5 [DOMINO, HINT, Lit-BM-17, SPIKE; PMID 16424905, 21923101, 30254168]; ZFAND6 [HINT, InnateDB; PMID 19285159, 23314748, 28190767]; ZRANB1 [HINT, Lit-BM-17; PMID 18281465, 19373254, 20622874, 22157957, 23827681, 25527291, 25752573, 25752577, 28190767, 35915203]

Intercellular roles and location: ecm, extracellular, intracellular
SIGNOR pathways: Parkinson